# SLC43A2
Organism: Homo sapiens
Protein name: Large neutral amino acids transporter small subunit 4

Ligands in cell-cell communication lists:
- L-Cysteine: listed by MEBOCOST; metabolite transporter
- L-Isoleucine: listed by MEBOCOST; metabolite transporter
- L-Leucine: listed by MEBOCOST; metabolite transporter
- L-Methionine: listed by MEBOCOST; metabolite transporter
- L-Phenylalanine: listed by MEBOCOST; metabolite transporter
- L-Valine: listed by MEBOCOST; metabolite transporter